TAS2R7 (Homo sapiens): relations recorded in Comparative Toxicogenomics Database

TAS2R7 is affected by benzo[a]pyrene [PMID 27901495]; crocidolite asbestos [PMID 17331233].